Organism: Escherichia coli O6:K15:H31 (strain 536 / UPEC)

Member: Elongation factor P, gene efp (ECP_4391), UniProt Q0T9P4
  Location: Cytoplasm
  Function: Involved in peptide bond synthesis. Alleviates ribosome stalling that occurs when 3 or more consecutive Pro residues or the sequence PPG is present in a protein, possibly by augmenting the peptidyl transferase activity of the ribosome. Modification of Lys-34 is required for alleviation.
  Evidence for the pathway: by sequence model
Member: Elongation factor protein EfpL, gene efpL (ECP_2212), UniProt Q0TFR8
  Location: Cytoplasm
  Function: Involved in peptide bond synthesis. Alleviates ribosome stalling at di-proline-containing sequences; in rare cases stalled nascent peptides lacking di-Pro can also be rescued.
  Evidence for the pathway: by sequence model

Pathway: polypeptide chain elongation (protein biosynthesis) in Escherichia coli O6:K15:H31 (strain 536 / UPEC).
